Organism: Salinibacter ruber (strain DSM 13855 / M31)

Sub-pathway: L-histidine from 5-phospho-alpha-D-ribose 1-diphosphate
Step 1 of 9: ATP phosphoribosyltransferase, gene hisG (SRU_0727), UniProt Q2S4L6, EC 2.4.2.17
  1-(5-phospho-beta-D-ribosyl)-ATP + diphosphate = 5-phospho-alpha-D-ribose 1-diphosphate + ATP [RHEA:18473]
  Cofactors: Mg(2+)
  Regulation: Feedback inhibited by histidine.
  Location: Cytoplasm
  Evidence for the pathway: by sequence model
Step 2 of 9: Phosphoribosyl-ATP pyrophosphatase, gene hisE (SRU_0728), UniProt Q2S4L5, EC 3.6.1.31
  1-(5-phospho-beta-D-ribosyl)-ATP + H2O = 1-(5-phospho-beta-D-ribosyl)-5'-AMP + diphosphate + H(+) [RHEA:22828]
  Location: Cytoplasm
  Evidence for the pathway: by sequence model
Step 3 of 9: Phosphoribosyl-AMP cyclohydrolase, gene hisI (SRU_1018), UniProt Q2S3T1, EC 3.5.4.19
  1-(5-phospho-beta-D-ribosyl)-5'-AMP + H2O = 1-(5-phospho-beta-D-ribosyl)-5-[(5-phospho-beta-D-ribosylamino)methylideneamino]imidazole-4-carboxamide [RHEA:20049]
  Cofactors: Mg(2+), Zn(2+)
  Location: Cytoplasm
  Evidence for the pathway: by sequence model
Step 4 of 9: 1-(5-phosphoribosyl)-5-[(5-phosphoribosylamino)methylideneamino] imidazole-4-carboxamide isomerase, gene hisA (SRU_1564), UniProt Q2S296, EC 5.3.1.16
  1-(5-phospho-beta-D-ribosyl)-5-[(5-phospho-beta-D-ribosylamino)methylideneamino]imidazole-4-carboxamide = 5-[(5-phospho-1-deoxy-D-ribulos-1-ylimino)methylamino]-1-(5-phospho-beta-D-ribosyl)imidazole-4-carboxamide [RHEA:15469]
  Location: Cytoplasm
  Evidence for the pathway: by sequence model
Step 5 of 9: Imidazole glycerol phosphate synthase subunit HisF, gene hisF (SRU_1565), UniProt Q2S295, EC 4.3.2.10
  5-[(5-phospho-1-deoxy-D-ribulos-1-ylimino)methylamino]-1-(5-phospho-beta-D-ribosyl)imidazole-4-carboxamide + L-glutamine = D-erythro-1-(imidazol-4-yl)glycerol 3-phosphate + 5-amino-1-(5-phospho-beta-D-ribosyl)imidazole-4-carboxamide + L-glutamate + H(+) [RHEA:24793]
  Location: Cytoplasm
  Evidence for the pathway: by sequence model
Step 5 of 9: Imidazole glycerol phosphate synthase subunit HisH, gene hisH (SRU_1561), UniProt Q2S299, EC 4.3.2.10, 3.5.1.2
  5-[(5-phospho-1-deoxy-D-ribulos-1-ylimino)methylamino]-1-(5-phospho-beta-D-ribosyl)imidazole-4-carboxamide + L-glutamine = D-erythro-1-(imidazol-4-yl)glycerol 3-phosphate + 5-amino-1-(5-phospho-beta-D-ribosyl)imidazole-4-carboxamide + L-glutamate + H(+) [RHEA:24793]
  L-glutamine + H2O = L-glutamate + NH4(+) [RHEA:15889]
  Location: Cytoplasm
  Evidence for the pathway: by sequence model
Step 6 of 9: Imidazoleglycerol-phosphate dehydratase, gene hisB (SRU_1559), UniProt Q2S2A1, EC 4.2.1.19
  D-erythro-1-(imidazol-4-yl)glycerol 3-phosphate = 3-(imidazol-4-yl)-2-oxopropyl phosphate + H2O [RHEA:11040]
  Location: Cytoplasm
  Evidence for the pathway: by sequence model

Pathway: L-histidine biosynthesis (amino-acid biosynthesis) in Salinibacter ruber (strain DSM 13855 / M31).
